Organism: Chromobacterium violaceum (strain ATCC 12472 / DSM 30191 / JCM 1249 / CCUG 213 / NBRC 12614 / NCIMB 9131 / NCTC 9757 / MK)

Member: Bifunctional protein FolD, gene folD (CV_1925), UniProt Q7NWQ6, EC 1.5.1.5, 3.5.4.9
  (6R)-5,10-methylene-5,6,7,8-tetrahydrofolate + NADP(+) = (6R)-5,10-methenyltetrahydrofolate + NADPH [RHEA:22812]
  (6R)-5,10-methenyltetrahydrofolate + H2O = (6R)-10-formyltetrahydrofolate + H(+) [RHEA:23700]
  Function: Catalyzes the oxidation of 5,10-methylenetetrahydrofolate to 5,10-methenyltetrahydrofolate and then the hydrolysis of 5,10-methenyltetrahydrofolate to 10-formyltetrahydrofolate.
  Evidence for the pathway: by sequence model
Member: Serine hydroxymethyltransferase, gene glyA (CV_1286), UniProt Q7NYI8, EC 2.1.2.1
  (6R)-5,10-methylene-5,6,7,8-tetrahydrofolate + glycine + H2O = (6S)-5,6,7,8-tetrahydrofolate + L-serine [RHEA:15481]
  Cofactors: pyridoxal 5'-phosphate
  Location: Cytoplasm
  Evidence for the pathway: by sequence model

Pathway: tetrahydrofolate interconversion (one-carbon metabolism) in Chromobacterium violaceum (strain ATCC 12472 / DSM 30191 / JCM 1249 / CCUG 213 / NBRC 12614 / NCIMB 9131 / NCTC 9757 / MK).
